Pathway figure: Specific NLRP3 Inflammasome Assembling and Regulation in Neutrophils: Relevance in Inflammatory and Infectious Diseases
Paper: Specific NLRP3 Inflammasome Assembling and Regulation in Neutrophils: Relevance in Inflammatory and Infectious Diseases. Christophe Paget, et al. Cells. 2022 Apr;11(7):1188. PMC8997905, F2
Text mining of the figure suggests these Homo sapiens genes: NLRP3, TNF, TLR2, TLR4, SARM1, FPR1, NOD2, IL1B, SYK

Caption: Mechanism NLRP3 inflammasome activation in neutrophils. (A). Canonical NLRP3 inflammasome activation in neutrophils. Extracellular bacteria are mainly sensed by Toll-like receptor 2 (TLR2) and, in some cases, TLR4, Nucleotide-binding oligomerization domain-containing protein 2 (NOD2) or formyl peptide receptor 1 (FPR1), leading to efficient priming. This first step can also be mediated indirectly by host factors such as TNF and TNFR engagement. The main NLRP3 inflammasome activation signals are dependent of bacterial toxins from Escherichia coli (e.g., α-hemolysin), Staphylococcus aureus (e.g., enterotoxin O), Streptococcus agalactiae (e.g., β-hemolysin), and Streptococcus aureus (e.g., pneumolysin). The damages they cause to the neutrophil lead to increased potassium (K+) efflux, extracellular ATP, and subsequent NLRP3 inflammasome assembly via P2X receptor 7 (P2X7R). (B). Non-canonical NLRP3 inflammasome activation in neutrophils. The non-canonical NLRP3 inflammasome is activated in response to Gram-negative bacteria (Burkholderia thailandensis) or filamentous fungi Aspergillus fumigatus. This triggers caspase-11 activation and then NLRP3 inflammasome activation. In response to A. fumigatus this pathway depends on Dectin-1, spleen tyrosine kinase (SYK), and type I interferon (IFN-I) signaling. (C). Neutrophil-specific resistance to pyroptosis. Neutrophils are resistant to pyroptosis likely because they produce low ASC, caspase-1, and sterile alpha and TIR motif-containing 1 (SARM1) proteins as compared with macrophages. Indeed, SARM1 seems to be a key regulator of the rate of Gasdermin D (GSDMD) pore formation at the plasma membrane to mediate pyroptosis. Thus, low SARM1 production by neutrophils may lead to decreased cell lysis.
